PHF5A: pathway-derived functional interactions
Reactome functional interaction network. Organism: Homo sapiens.

- PHF5A acts on [catalysis, same complex, shared input] ACIN1, AQR, BCAS2, BUD13, BUD31, C9ORF78, CACTIN, CASC3, CCDC12, CDC5L, CRNKL1, CTNNBL1, CWC15, CWC22, CWC25, CWC27, CWF19L2, DDX41, DHX16, DHX35, DHX38, DHX8, EIF4A3, FAM32A, FAM50A, GCFC2, GPATCH1, GPKOW, HSPA8, ISY1, LENG1, MAGOH, MAGOHB, MFAP1, NKAP, NSRP1, PLRG1, PNN, PPIE, PPIG, PPIL1, PPIL2, PPIL3, PPIL4, PPWD1, PRCC, PRKRIP1, PRPF18, PRPF19, PRPF38A, RBM22, RBM8A, RBMX2, RNF113A, RNPS1, SAP18, SDE2, SLU7, SNIP1, SNW1, STEEP1, SYF2, TFIP11, UBL5, UPF3B, WBP4, WDR70, XAB2, YJU2, ZMAT2, ZNF830.
- PHF5A acts on and is acted on by [catalysis, same complex, shared input] DHX15, PQBP1, WBP11.
- PHF5A is acted on by [catalysis, same complex, shared input] DDX5, DHX9, FUS, GTF2F1, GTF2F2, HNRNPA1, HNRNPA2B1, HNRNPA3, HNRNPC, HNRNPD, HNRNPF, HNRNPH1, HNRNPH2, HNRNPK, HNRNPL, HNRNPM, HNRNPR, HNRNPU, HTATSF1, NCBP1, NCBP2, PCBP1, PCBP2, POLR2A, POLR2B, POLR2C, POLR2D, POLR2E, POLR2F, POLR2G, POLR2H, POLR2I, POLR2J, POLR2K, POLR2L, PRPF40A, PTBP1, RBM10, RBM25, RBM39, RBMX, SNRNP70, SNRPA, SNRPB, SNRPC, SNRPD1, SNRPD2, SNRPD3, SNRPE, SNRPF, SNRPG, SRRM2, SRRT, SRSF1, SRSF10, SRSF11, SRSF12, SRSF2, SRSF3, SRSF4, SRSF5, SRSF6, SRSF7, SRSF8, SRSF9, SUGP1, TRA2B, U2AF1, U2AF1L4, U2AF2, YBX1.
- PHF5A is acted on by [catalysis, shared input] LUC7L3, RBM7, SF1.
- PHF5A is functionally linked, without direction, to [same complex, shared input] ALYREF, CCAR1, CDC40, DDX23, DDX39B, DNAJC8, EFTUD2, IK, LSM2, LSM3, LSM4, LSM5, LSM6, LSM7, LSM8, MTREX, PPIH, PPP1R8, PRP4K, PRPF3, PRPF31, PRPF4, PRPF6, PRPF8, RBM42, RBM5, SART1, SMU1, SNRNP200, SNRNP27, SNRNP40, SNU13, SRRM1, TCERG1, TXNL4A, USP39.
- PHF5A is functionally linked, without direction, to [same complex] CD2BP2, CHERP, CLP1, CPSF1, CPSF2, CPSF3, CPSF4, CPSF6, CPSF7, CSTF1, CSTF2, CSTF2T, CSTF3, DDX42, DDX46, ELAVL1, ELAVL2, FIP1L1, HNRNPA0, HNRNPUL1, NUDT21, PABPN1, PAPOLA, PCF11, PUF60, RBM17, SF3A1, SF3A2, SF3A3, SF3B1, SF3B2, SF3B3, SF3B4, SF3B5, SF3B6, SMNDC1, SNRPA1, SNRPB2, SNRPN, SYMPK, U2SURP, WDR33.